NINL
Type: protein
Organism: Homo sapiens
Identifier: Q9Y2I6
Protein name: Ninein-like protein

Curated causal relations that act on it:
- AURKB (Aurora kinase B) up-regulates NINL by phosphorylation at Ser185 (WDSEDFGsPQKSCSP), Ser585 (RLPKNRHsPSWSPDG), Ser448 (QGYRERLsLLRSEVE).
  Evidence (PMID 20864540; Homo sapiens): Importantly, nlp is characterized as a novel substrate of aurora b and can be phosphorylated by aurora b. The specific phosphorylation sites are mapped at ser-185, ser-448, and ser-585. The phosphorylation at ser-448 and ser-585 is likely required for nlp association with aurora b and localization at midbody. Meanwhile, the phosphorylation at ser-185 is vital to nlp protein stability. Disruptions of these phosphorylation sites abolish cytokinesis and lead to chromosomal instability.
- CDK1 (Cyclin-dependent kinase 1) up-regulates the activity of NINL by phosphorylation at Ser185 (NRHSPSWsPDGRRRQ).
  Evidence (PMID 20890132; Homo sapiens): In this study, we show that Nlp can be phosphorylated by cell cycle protein kinase Cdc2/cyclin B1. The phosphorylation sites of Nlp are mapped at Ser185 and Ser589. Interestingly, the Cdc2/cyclin B1 phosphorylation site Ser185 of Nlp is required for its recognition by PLK1, which enable Nlp depart from centrosomes to allow the establishment of a mitotic scaffold at the onset of mitosis .
- CDK1 (Cyclin-dependent kinase 1) destabilizes NINL by phosphorylation at Ser589 (NRHSPSWsPDGRRRQ).
  Evidence (PMID 20890132; Homo sapiens): In this study, we show that Nlp can be phosphorylated by cell cycle protein kinase Cdc2/cyclin B1. The phosphorylation sites of Nlp are mapped at Ser185 and Ser589. the phosphorylation at the site Ser589 by Cdc2/cyclin B1 plays an important role in Nlp protein stability probably due to its effect on protein degradation.
- PLK1 (Serine/threonine-protein kinase PLK1) down-regulates the activity of NINL by phosphorylation at Ser88 (RPSDEDSsSLESAAS), Ser87 (VRPSDEDsSSLESAA), Ser686 (LEELHEKsQEVIWGL), Thr161 (SDEEAEStKEAQNEL).
  Evidence (PMID 12852856; in vitro): Here, we identify a centrosomal plk1 substrate, termed nlp (ninein-like protein), whose properties suggest an important role in microtubule organization. Nlp interacts with two components of the gamma-tubulin ring complex and stimulates microtubule nucleation. Plk1 phosphorylates nlp and disrupts both its centrosome association and its gamma-tubulin interaction